Organism: Homo sapiens
Source: miRTarBase
Content: experimentally tested microRNA to target interactions; genes are those of the organism named

Repressed targets with strong evidence (59):
- S100A1 (S100 calcium binding protein A1): Immunoblot, Luciferase reporter assay (site uuaaagGCUUCUCUCUCACCAGC, u); PMID 24244340
- H2AX (H2A.X variant histone): Luciferase reporter assay, Western blot; PMID 21693595
- TERT (telomerase reverse transcriptase): qRT-PCR, Luciferase reporter assay, Western blot, Reporter assay;Other (site GAGAGCAGACACCAGCA, ccGAGCActatgCAGCA); qRT-PCR, Luciferase reporter assay, Western blot, Reporter assay;Other, microarray (site CAGGCCGAGAGCAGACACCAGC); PMID 18201269, 33737539
- CASP3 (caspase 3): Luciferase reporter assay; Luciferase reporter assay, westernblotting, qrt-pcr; PMID 22921398, 33856081, 32388607
- KDM5C (lysine demethylase 5C): Luciferase reporter assay, qRT-PCR, Western blot; PMID 26621457
- MAP3K11 (mitogen-activated protein kinase kinase kinase 11): Luciferase reporter assay (site CCTCAGGTGTCACCAGCACTTTTGACCAA, CCTCAGGTGTGTGGTCGTCTTTTGACCAA); PMID 24211202
- CCND3 (cyclin D3): Luciferase reporter assay, qRT-PCR, Western blot (site AGAAUUGGAUACAUACACCAGCA, AGAAUUGGAUACAUAGTGGTCGA); Immunoblot, Luciferase reporter assay, qRT-PCR (site AGAAUUGGAUACAUACACCAGCA, AGAAUUGGAUACAUAAUGCACAA); Western blot; PMID 22362728, 23208504, 26823826
- EID1 (EP300 interacting inhibitor of differentiation 1): Luciferase reporter assay, qRT-PCR, Western blot, Quantitative proteomic approach (site TTGTTATTTGTCATGCACCAGCA, TTGTTATTTGTCATGCCAGCCAA); PMID 20486779
- TMEM40 (transmembrane protein 40): Luciferase reporter assay, Western blotting, RNA-seq, qRT-PCR; PMID 32884956
- CYTOR (cytoskeleton regulator RNA): Immunofluorescence, Luciferase reporter assay, qRT-PCR, Western blot; PMID 28077595
- HOTAIR (HOX transcript antisense RNA): Immunohistochemistry (IHC), Luciferase reporter assay, Western blotting (site AUCUGCACCUCACAACAAUGCA); PMID 33733597
- RHOC (ras homolog family member C): qRT-PCR, Luciferase reporter assay, Western blot, Reporter assay; Luciferase reporter assay (site GAGUGUGUGGUCG); PMID 20232393, 23007504
- RMND5A (required for meiotic nuclear division 5 homolog A): Immunofluorescence, Immunoprecipitaion, Luciferase reporter assay, Microarray, qRT-PCR, Western blot (site CUGAUCAAGUAAAUACACCAGCA, UGUAUUGUAUAUGUGCACCAGCA); PMID 24057215
- PTK2 (protein tyrosine kinase 2): Luciferase reporter assay, Western blot (site UGUUCUCUAGCCUUCCACCAGCAGCGAGGA); PMID 21444814
- AKT1 (AKT serine/threonine kinase 1): Immunohistochemistry, Luciferase reporter assay, Western blot; PMID 28122142
- LPL (lipoprotein lipase): qRT-PCR, Other, luciferasereporterassay, westernblotting; PMID 31769250
- NFIB (nuclear factor I B): Luciferase reporter assay, qRT-PCR (site GAAAGAAGAUAAUAGACCAGCAA); PMID 34783303
- NLRP3 (NLR family pyrin domain containing 3): Luciferase reporter assay, Western blotting, RNA-seq, ELISA; PMID 33628043
- VIM (vimentin): Reporter assay;Western blot;qRT-PCR;Other; qRT-PCR, Western blot; Luciferase reporter assay, qRT-PCR, Western blot (site GUGCAGCAAUAUAUUACCAGCAA, GUGCAGCAAUAUAUUTCUACCAA); Reporter assay;Western blot;qRT-PCR;Other, qRT-PCR, Western blot; PMID 21770894, 22766839, 26796277, 0
- FHL1 (four and a half LIM domains 1): Luciferase reporter assay, qRT-PCR; PMID 33148375
- BLCAP (BLCAP apoptosis inducing factor): Luciferase reporter assay, Microarray; PMID 22921398
- CD44 (CD44 molecule (IN blood group)): Luciferase reporter assay, RNA-seq, Western blotting (site AUCGCCAACCUUUCCCCCACCAGC, UGAUUCUUCAGUUUCUAAACCAGC); PMID 33911148
- FERMT2 (FERM domain containing kindlin 2): Luciferase reporter assay, qRT-PCR, Western blot (site CACCAGC); PMID 26474967
- DEK (DEK proto-oncogene): PAR-CLIP, luciferasereporterassay, westernblotting, qrt-pcr (site agaUCUGAUUAUACCAUUAUACCAGCa); PMID 32736520
- EGFR (epidermal growth factor receptor): Luciferase reporter assay, Western blotting, Immunohistochemistry (IHC), qRT-PCR, Flow cytometry; PMID 33209893
- HIF1A (hypoxia inducible factor 1 subunit alpha): Luciferase reporter assay (site AUUUUCUUAAAAAAUACCAGCAG, AUUUUCUUAAAAAAUUGGUCGAG); Luciferase reporter assay; Luciferase reporter assay, qrt-pcr; PMID 21875287, 23389731, 33919449
- SOX4 (SRY-box transcription factor 4): Luciferase reporter assay; PMID 23389731
- EIF4EBP1 (eukaryotic translation initiation factor 4E binding protein 1): Luciferase reporter assay; Luciferase reporter assay, qRT-PCR (site CCUCCUCUUCGUGAAC ACCAGC A, C CUCCUCUUCGUGAAAG TAC TAA); PMID 26891291, 28075468
- EZH2 (enhancer of zeste 2 polycomb repressive complex 2 subunit): Luciferase reporter assay, qRT-PCR, Western blot (site UUUUUAUUGCCUUCUCACCAGCU, UUUUUAUUGCCUUCUCAGGUGCU); Reporter assay;Western blot;qRT-PCR;Other; Immunohistochemistry, Luciferase reporter assay, qRT-PCR, Western blot; ELISA, Immunoblot, Luciferase reporter assay; , qRT-PCR, Western blot (site CACCAGC, CAGGACC); Luciferase reporter assay, Microarray, qRT-PCR, Western blot; Luciferase reporter assay, Western blotting, qRT-PCR (site UUUUUAUUGCCUUCUCACCAGCU); Luciferase reporter assay, Western blotting, RNA-seq, ChIP-seq, Flow cytometry (site UGCCUUC ----UCACCAGCU); PMID 23343715, 21770894, 23707559, 25339353, 27019355, 27266699, 35505294, 36071871
- TWIST2 (twist family bHLH transcription factor 2): Luciferase reporter assay (site ccaguggagcaugcacaccagca, ccaguggagcaugcactggctga); PMID 24171926
- CCND1 (cyclin D1): Immunohistochemistry, Luciferase reporter assay, Microarray, qRT-PCR, Western blot (site GGUUUGUCGGGCACCAGCC); PMID 22739938
- LCN2 (lipocalin 2): Luciferase reporter assay, qRT-PCR, Western blot (site agcugguguugugaauc); PMID 23300839
- NFKB1 (nuclear factor kappa B subunit 1): Western blot; PMID 26823826
- UCA1 (urothelial cancer associated 1): Luciferase reporter assay, Western blotting, qRT-PCR, Flow cytometry; PMID 32767514
- SUZ12 (SUZ12 polycomb repressive complex 2 subunit): Western blot;qRT-PCR; PMID 21770894
- FOSL1 (FOS like 1, AP-1 transcription factor subunit): Luciferase reporter assay, Western blot; PMID 21969367
- GNAI2 (G protein subunit alpha i2): Microarray, qRT-PCR, Western blot; PMID 21079996
- APOBEC3B (apolipoprotein B mRNA editing enzyme catalytic subunit 3B): Luciferase reporter assay, qRT-PCR, Immunoprecipitaion (IP) (site GCU UCACAG CACCAGC); PMID 34704004
- LINC00467 (long independently transcribed non-coding RNA 467): Luciferase reporter assay, qRT-PCR (site GCGGCCAAAGAAGGAUGCGGAGCCCAGCA); PMID 33996559
- SENP1 (SUMO specific peptidase 1): Luciferase reporter assay, qRT-PCR, Western blot; PMID 24691972
- ADGRA2 (adhesion G protein-coupled receptor A2): Immunohistochemistry, Luciferase reporter assay, Microarray, qRT-PCR, Western blot; PMID 24582749
- RARA (retinoic acid receptor alpha): Luciferase reporter assay, Western blot (site UCUUCAUCACCAGCA, UCUAGAUCUGCUCCA); CLASH, luciferasereporterassay, westernblotting, qrt-pcr; PMID 25680531, 33935126
- BAG1 (BAG cochaperone 1): Luciferase reporter assay, qRT-PCR, Western blot; PMID 25962180
- TIMP1 (TIMP metallopeptidase inhibitor 1): Immunohistochemistry (IHC), Luciferase reporter assay, Western blotting (site AAGAACUAUCAGACAGCAGCA); PMID 33733597
- MXD1 (MAX dimerization protein 1): Luciferase reporter assay, Microarray; PMID 22921398
- ZEB2 (zinc finger E-box binding homeobox 2): Reporter assay;qRT-PCR; PMID 21770894
- PLXNB2 (plexin B2): Luciferase reporter assay, Western blotting, Microarray, RNA-seq, qRT-PCR, Flow cytometry; PMID 32188026
- SNAI2 (snail family transcriptional repressor 2): Western blot;qRT-PCR; PMID 21770894
- ROCK2 (Rho associated coiled-coil containing protein kinase 2): qRT-PCR, Luciferase reporter assay, Western blot, Reporter assay;Other; PMID 20232393
- RELN (reelin): Luciferase reporter assay (site AUAAAGUUGUAUUUACACCAGCA, AUAAAGUUGUAUUUACGTCGCGA); PMID 23438760
- YAP1 (Yes1 associated transcriptional regulator): Luciferase reporter assay, qRT-PCR, Western blot; PMID 26239136
- SOX9 (SRY-box transcription factor 9): Mass spectrometry, qRT-PCR, Western blot; PMID 27347323
- SIRT1 (sirtuin 1): Luciferase reporter assay (site cagguacaggaauuguuccaccagcauuaggaacuuuagcaug); In situ hybridization, Luciferase reporter assay, Western blot (site GUACAGGAAUUGUUCCACCAGCAU, GUACAGGAAUUGUUCGTGGTCGU); Luciferase reporter assay, Western blot (site ACUGCC, GUGGUCG); Luciferase reporter assay, qRT-PCR, Western blot (site AUUGUUC-CACCAGCA); PMID 22228303, 28052003, 28236278, 27207584
- CDK6 (cyclin dependent kinase 6): Luciferase reporter assay, Western blotting, qRT-PCR, Flow cytometry; PMID 32782509
- CDH1 (cadherin 1): Western blot; PMID 21770894
- FOXC1 (forkhead box C1): Luciferase reporter assay, qRT-PCR, Western blot (site UGAGAGUAUUCACCACACCAGCG, UGAGAGUUGAAAUGCAUUUGAUUG); Luciferase reporter assay, qRT-PCR, Western blot (site UCCAAAAAUUCAGCUCACCAGCA, AAUUCAGCUCACCAGCACCAGCA); PMID 27799147, 31783879
- TRPM2-AS (TRPM2 antisense RNA): Luciferase reporter assay, Western blotting, Immunohistochemistry (IHC), qRT-PCR, Flow cytometry; PMID 33209893
- CD274 (CD274 molecule): Luciferase reporter assay, Western blot (site TATTTTGTT ACTTGGTACACCAGCA, TATTTTGTT ACTTGGTA A); PMID 27248318
- BCL11A (BCL11 transcription factor A): Luciferase reporter assay, Next Generation Sequencing (NGS), qRT-PCR, RNA-binding protein immunoprecipitation, Western blot (site UGCUUGUCACCAGCA, UGCUUGUGUGGACGA); PMID 28303002

Tested and not found to be a functional target (4):
- IGF1R (insulin like growth factor 1 receptor): Luciferase reporter assay; PMID 20819078
- ARHGEF3 (Rho guanine nucleotide exchange factor 3): qRT-PCR, Luciferase reporter assay, Western blot; PMID 20232393
- EED (embryonic ectoderm development): Western blot;qRT-PCR; PMID 21770894
- SLC45A3 (solute carrier family 45 member 3): Western blot, Luciferase reporter assay, Reporter assay;Other; PMID 18193184

Weak evidence from CLASH, PMID 23622248 (9):
H2BC12 DMKN PPP1R13B TOR2A PHKG2 NVL AGO1 H2BC11 RGS12

Weak evidence from HITS-CLIP, PMID 19536157 (2):
MTHFD1L NEUROD1

Weak evidence from HITS-CLIP, PMID 21572407 (1):
- KCNK12 (potassium two pore domain channel subfamily K member 12)

Weak evidence from HITS-CLIP, PMID 23313552 (4):
- PLAGL2 (PLAG1 like zinc finger 2)
- NR3C1 (nuclear receptor subfamily 3 group C member 1)
- ZNF426 (zinc finger protein 426)
- MEAF6 (MYST/Esa1 associated factor 6)

Weak evidence from HITS-CLIP, PMID 23824327 (5):
- POFUT4 (protein O-fucosyltransferase 4)
- GRID1 (glutamate ionotropic receptor delta type subunit 1)
- PPM1L (protein phosphatase, Mg2+/Mn2+ dependent 1L)
- CAPN7 (calpain 7)
- PPM1D (protein phosphatase, Mg2+/Mn2+ dependent 1D)

Weak evidence from HITS-CLIP, PMID 24906430 (1):
IGLON5

Weak evidence from HITS-CLIP, PMID 27418678 (2):
PHETA1 ACTR1A

Weak evidence from HITS-CLIP, PMID 28735896 (1):
- ARHGAP31 (Rho GTPase activating protein 31)

Weak evidence from PAR-CLIP, PMID 20371350 (5):
PEDS1-UBE2V1, UBE2V1, SHLD2, PEDS1, ZMYND11

Weak evidence from PAR-CLIP, PMID 21572407 (3):
- BAG4 (BAG cochaperone 4)
- CBY1 (chibby 1, beta catenin antagonist)
- LIN52 (lin-52 DREAM MuvB core complex component)

Weak evidence from PAR-CLIP, PMID 22012620 (4):
MYO3A, HMGA1, PLEKHG4B, C7orf33

Weak evidence from PAR-CLIP, PMID 22100165 (1):
HDIP1

Weak evidence from PAR-CLIP, PMID 23446348 (9):
- DNAJB6 (DnaJ heat shock protein family (Hsp40) member B6)
- PFN2 (profilin 2)
- IGF2BP1 (insulin like growth factor 2 mRNA binding protein 1)
- ARL5B (ARF like GTPase 5B)
- LNPEP (leucyl and cystinyl aminopeptidase)
- SPRING1 (SREBF pathway regulator in golgi 1)
- ARHGAP42 (Rho GTPase activating protein 42)
- FEM1B (fem-1 homolog B)
- TP53INP2 (tumor protein p53 inducible nuclear protein 2)

Weak evidence from PAR-CLIP, PMID 23592263 (7):
- CSRP2 (cysteine and glycine rich protein 2)
- CST9 (cystatin 9)
- IL10RA (interleukin 10 receptor subunit alpha)
- MEX3A (mex-3 RNA binding family member A)
- TRAM1 (translocation associated membrane protein 1)
- TSTD2 (thiosulfate sulfurtransferase like domain containing 2)
- ZNF607 (zinc finger protein 607)

Weak evidence from PAR-CLIP, PMID 24398324 (1):
SEMA4C

Weak evidence from PAR-CLIP, PMID 26701625 (11):
- CELF1 (CUGBP Elav-like family member 1)
- NPLOC4 (NPL4 homolog, ubiquitin recognition factor)
- HNRNPUL1 (heterogeneous nuclear ribonucleoprotein U like 1)
- CCAR2 (cell cycle and apoptosis regulator 2)
- POLR2E (RNA polymerase II, I and III subunit E)
- VASH1 (vasohibin 1)
- NACC1 (nucleus accumbens associated 1)
- FGF19 (fibroblast growth factor 19)
- PLEKHM1 (pleckstrin homology and RUN domain containing M1)
- CASTOR2 (cytosolic arginine sensor for mTORC1 subunit 2)
- MAP2K7 (mitogen-activated protein kinase kinase 7)

Weak evidence from PAR-CLIP, PMID 27292025 (3):
- MYBL2 (MYB proto-oncogene like 2)
- RPA1 (replication protein A1)
- YPEL4 (yippee like 4)

Weak evidence from qRT-PCR, PMID 20486779 (3):
FABP4, CEBPA, PPARG

Weak evidence from qRT-PCR, PMID 21770894 (4):
CDH2, MMP3, PLEK2, SERPINE1

microRNA: hsa-miR-138-5p
